Reaction: Delphinidin 3-O-glucoside + UDP-L-rhamnose <=> Delphinidin 3-O-rutinoside + UDP
KEGG reaction R07903

Equation:
Delphinidin 3-O-glucoside + UDP-L-rhamnose <=> Delphinidin 3-O-rutinoside + UDP

Compounds:
  UDP (C00015, C9H14N2O12P2)
  UDP-L-rhamnose (C02199, C15H24N2O16P2)
  Delphinidin 3-O-glucoside (C12138, C21H21O12)
  Delphinidin 3-O-rutinoside (C16315, C27H31O16)

Substrate-product pairs:
  UDP / UDP-L-rhamnose (RC00005)
  Delphinidin 3-O-glucoside / Delphinidin 3-O-rutinoside (RC00059)

Pathways:
  Anthocyanin biosynthesis (map00942)

Enzymes:
  (EC 2.4.1.-)

Comment:
  UDP rhamnose:anthocyanidin-3-glucoside rhamnosyltransferase
